Curated chemical-gene interactions, Comparative Toxicogenomics Database
Organism: Mus musculus

The compound results in increased expression of protein:
- Il1rl1 (PMID 20025956)

Compound: 6-O-palmitoylascorbic acid (MeSH C031226)
